Cytokinetic bridge;Microtubules;Primary cilium
Organism: Homo sapiens
Source: HPA subcellular, additional location

Members (3):
- CEP131, PRKCI, SEPTIN9